# E3 ubiquitin-protein ligase Itchy homolog (gene ITCH, UniProt Q96J02, HMDBP13430); also called Itch, Atrophin-1-interacting protein 4, HECT-type E3 ubiquitin transferase Itchy homolog, NFE2-associated polypeptide 1, AIP4, NAPP1

Organism: Homo sapiens
EC: 2.3.2.26
Specific function: Acts as an E3 ubiquitin-protein ligase which accepts ubiquitin from an E2 ubiquitin-conjugating enzyme in the form of a thioester and then directly transfers the ubiquitin to targeted substrates (PubMed:14602072, PubMed:17028573, PubMed:16387660, PubMed:18718448, PubMed:18718449, PubMed:11046148, PubMed:19592251, PubMed:19116316, PubMed:19881509, PubMed:20491914, PubMed:20392206, PubMed:20068034, PubMed:23146885, PubMed:24790097, PubMed:25631046). Catalyzes 'Lys-29'-, 'Lys-48'- and 'Lys-63'-linked ubiquitin conjugation (PubMed:17028573, PubMed:18718448, PubMed:19131965, PubMed:19881509). Involved in the control of inflammatory signaling pathways (PubMed:19131965). Essential component of a ubiquitin-editing protein complex, comprising also TNFAIP3, TAX1BP1 and RNF11, that ensures the transient nature of inflammatory signaling pathways (PubMed:19131965). Promotes the association of the complex after TNF stimulation (PubMed:19131965). Once the complex is formed, TNFAIP3 deubiquitinates 'Lys-63' polyubiquitin chains on RIPK1 and catalyzes the formation of 'Lys-48'-polyubiquitin chains (PubMed:19131965). This leads to RIPK1 proteasomal degradation and consequently termination of the TNF- or LPS-mediated activation of NFKB1 (PubMed:19131965). Ubiquitinates RIPK2 by 'Lys-63'-linked conjugation and influences NOD2-dependent signal transduction pathways (PubMed:19592251). Regulates the transcriptional activity of several transcription factors, and probably plays an important role in the regulation of immune response (PubMed:18718448, PubMed:20491914). Ubiquitinates NFE2 by 'Lys-63' linkages and is implicated in the control of the development of hematopoietic lineages (PubMed:18718448). Mediates JUN ubiquitination and degradation (By similarity). Mediates JUNB ubiquitination and degradation (PubMed:16387660). Critical regulator of type 2 helper T (Th2) cell cytokine production by inducing JUNB ubiquitination and degradation (By similarity). Involved in the negative regulation of MAVS-dependent cellular antiviral responses (PubMed:19881509). Ubiquitinates MAVS through 'Lys-48'-linked conjugation resulting in MAVS proteasomal degradation (PubMed:19881509). Following ligand stimulation, regulates sorting of Wnt receptor FZD4 to the degradative endocytic pathway probably by modulating PI42KA activity (PubMed:23146885). Ubiquitinates PI4K2A and negatively regulates its catalytic activity (PubMed:23146885). Ubiquitinates chemokine receptor CXCR4 and regulates sorting of CXCR4 to the degradative endocytic pathway following ligand stimulation by ubiquitinating endosomal sorting complex required for transport ESCRT-0 components HGS and STAM (PubMed:14602072, PubMed:23146885). Targets DTX1 for lysosomal degradation and controls NOTCH1 degradation, in the absence of ligand, through 'Lys-29'-linked polyubiquitination (PubMed:17028573, PubMed:18628966, PubMed:23886940). Ubiquitinates SNX9 (PubMed:20491914). Ubiquitinates MAP3K7 through 'Lys-48'-linked conjugation (By similarity). Involved in the regulation of apoptosis and reactive oxygen species levels through the ubiquitination and proteasomal degradation of TXNIP (PubMed:20068034). Mediates the antiapoptotic activity of epidermal growth factor through the ubiquitination and proteasomal degradation of p15 BID (PubMed:20392206). Ubiquitinates BRAT1 and this ubiquitination is enhanced in the presence of NDFIP1 (PubMed:25631046). Inhibits the replication of influenza A virus (IAV) via ubiquitination of IAV matrix protein 1 (M1) through 'Lys-48'-linked conjugation resulting in M1 proteasomal degradation (PubMed:30328013).
Domains: C2 (PF00168), HECT (PF00632), WW (PF00397)

## Associated metabolites
Epidermal growth factor

## Pathways
Endocytosis (map04144); Non-alcoholic fatty liver disease (map04932); protein ubiquitination; TNF signaling pathway (map04668); Ubiquitin mediated proteolysis (map04120)

## Gene Ontology
Biological process: protein K63-linked ubiquitination; protein K29-linked ubiquitination; ubiquitin-dependent protein catabolic process; protein K48-linked ubiquitination; protein polyubiquitination; protein ubiquitination; proteasomal ubiquitin-dependent protein catabolic process; protein autoubiquitination; positive regulation of protein catabolic process; negative regulation of JNK cascade; negative regulation of type I interferon production; regulation of protein deubiquitination; positive regulation of receptor catabolic process; negative regulation of defense response to virus; regulation of cell growth; regulation of hematopoietic stem cell differentiation; nucleotide-binding oligomerization domain containing signaling pathway; apoptotic process; viral entry into host cell; inflammatory response; innate immune response; defense response to virus; negative regulation of NF-kappaB transcription factor activity; negative regulation of apoptotic process; Notch signaling pathway
Cellular component: plasma membrane; extracellular vesicular exosome; membrane; cytoplasm; cytosol; early endosome membrane; cytoplasmic vesicle; protein-containing complex; nucleoplasm; intracellular membrane-bounded organelle
Molecular function: ribonucleoprotein complex binding; arrestin family protein binding; CXCR chemokine receptor binding; ubiquitin-like protein ligase binding; ubiquitin-protein ligase activity; ubiquitin protein ligase activity

## References
PMID 14702039, PMID 15489334, PMID 19413330, PMID 11780052, PMID 16387660, PMID 19592251, PMID 11046148, PMID 18819914, PMID 18628966, PMID 18718448, PMID 14602072, PMID 19116316, PMID 9647693, PMID 21269460, PMID 11318614, PMID 12226085, PMID 14559117, PMID 16888620, PMID 18718449, PMID 19580544, PMID 19131965, PMID 19881509, PMID 20170897, PMID 20491914, PMID 20392206, PMID 20068034, PMID 20858735, PMID 20682038, PMID 21191027, PMID 22179831, PMID 23236378, PMID 23886940, PMID 24790097, PMID 25631046, PMID 25632008, PMID 27489272, PMID 26555021, PMID 30328013, PMID 17652093